Ubiquinone biosynthesis in Klebsiella variicola (strain 342) (Klebsiella pneumoniae)

Class: Cofactor biosynthesis

Member: 4-hydroxybenzoate octaprenyltransferase, gene ubiA (KPK_5248), UniProt B5XXZ2, EC 2.5.1.39
  all-trans-octaprenyl diphosphate + 4-hydroxybenzoate = 4-hydroxy-3-(all-trans-octaprenyl)benzoate + diphosphate [RHEA:27782]
  Cofactors: Mg(2+)
  Location: Cell inner membrane; Multi-pass membrane protein
  Function: Catalyzes the prenylation of para-hydroxybenzoate (PHB) with an all-trans polyprenyl group. Mediates the second step in the final reaction sequence of ubiquinone-8 (UQ-8) biosynthesis, which is the condensation of the polyisoprenoid side chain with PHB, generating the first membrane-bound Q intermediate 3-octaprenyl-4-hydroxybenzoate.
  Evidence for the pathway: by sequence model
Member: Chorismate pyruvate-lyase, gene ubiC (KPK_5249), UniProt B5XXZ3, EC 4.1.3.40
  chorismate = 4-hydroxybenzoate + pyruvate [RHEA:16505]
  Location: Cytoplasm
  Evidence for the pathway: by sequence model
Member: 3-octaprenyl-4-hydroxybenzoate carboxy-lyase, gene ubiD (KPK_5336), UniProt B5XYH3, EC 4.1.1.98
  a 4-hydroxy-3-(all-trans-polyprenyl)benzoate + H(+) = a 2-(all-trans-polyprenyl)phenol + CO2 [RHEA:41680]
  Cofactors: prenylated FMN, Mn(2+)
  Location: Cell membrane; Peripheral membrane protein
  Function: Catalyzes the decarboxylation of 3-octaprenyl-4-hydroxy benzoate to 2-octaprenylphenol, an intermediate step in ubiquinone biosynthesis.
  Evidence for the pathway: by sequence model
Member: Ubiquinone/menaquinone biosynthesis C-methyltransferase UbiE, gene ubiE (KPK_5344), UniProt B5XYI1, EC 2.1.1.163, 2.1.1.201
  a 2-demethylmenaquinol + S-adenosyl-L-methionine = a menaquinol + S-adenosyl-L-homocysteine + H(+) [RHEA:42640]
  a 2-methoxy-6-(all-trans-polyprenyl)benzene-1,4-diol + S-adenosyl-L-methionine = a 5-methoxy-2-methyl-3-(all-trans-polyprenyl)benzene-1,4-diol + S-adenosyl-L-homocysteine + H(+) [RHEA:28286]
  Evidence for the pathway: by sequence model
Member: Ubiquinone biosynthesis O-methyltransferase, gene ubiG (KPK_1510), UniProt B5XNZ3, EC 2.1.1.222, 2.1.1.64
  a 3-demethylubiquinol + S-adenosyl-L-methionine = a ubiquinol + S-adenosyl-L-homocysteine + H(+) [RHEA:44380]
  a 3-(all-trans-polyprenyl)benzene-1,2-diol + S-adenosyl-L-methionine = a 2-methoxy-6-(all-trans-polyprenyl)phenol + S-adenosyl-L-homocysteine + H(+) [RHEA:31411]
  Evidence for the pathway: by sequence model
Regulator: Probable protein kinase UbiB, gene ubiB (KPK_5342), UniProt B5XYH9, EC 2.7.-.-
  Location: Cell inner membrane; Multi-pass membrane protein
  Function: Is probably a protein kinase regulator of UbiI activity which is involved in aerobic coenzyme Q (ubiquinone) biosynthesis.
